Glucosamine
KEGG drug group DG00760

[Members]
- D04334  Glucosamine (USAN/INN)
- D08022  Glucosamine hydrochloride
- D08023  Glucosamine sulfate

[Comment]
- ATC code: M01AX05
